USP2 (Homo sapiens): relations recorded in Comparative Toxicogenomics Database
This database curates links between chemicals and genes. Its gene-to-gene pairs are inferred by rule, often only because both genes are linked to the same chemical, so the cited papers may not show a direct effect.

USP2 has its expression controlled by NOG [PMID 27188386]; TGFB1 [PMID 30165855].
USP2 is affected by 17beta-estradiol [PMID 30165855]; CGP 52608 [PMID 28238834]; Lactic Acid [PMID 30851411]; S-(1,2-dichlorovinyl)-L-cysteine [PMID 35811015]; aflatoxin B1 [PMID 20106945, 21641981, 27153756]; all-trans-retinoic acid [PMID 33167477]; amiodarone [PMID 19774075]; amphotericin B [PMID 28534445]; aristolochic acid A [PMID 33212167]; arsenite(3-) [PMID 23974009]; atrazine [PMID 22378314]; benzo[a]pyrene [PMID 19770486, 20106945, 21569818, 27195522, 27901495, 32417428]; bisphenol A [PMID 26063408, 31715268, 32145629, 35041872]; cisplatin [PMID 27392435]; cyclosporin A [PMID 20106945]; dicrotophos [PMID 28302478]; dorsomorphin [PMID 27188386]; doxorubicin [PMID 29803840]; entinostat [PMID 27188386]; gallic acid [PMID 34408198]; isotretinoin [PMID 20436886]; lead(0) [PMID 28903495]; lipopolysaccharide [PMID 35811015]; malathion [PMID 37047231]; nickel atom [PMID 24768652].
USP2 is affected by nickel sulfate [PMID 22714537]; phenylmercury acetate [PMID 26272509, 27188386]; quercetin [PMID 20596804]; sodium arsenite [PMID 17879257, 22714537, 28589171, 36209798, 37682722]; sulforaphane [PMID 26833863]; sunitinib [PMID 31533062]; testosterone enanthate [PMID 17440010]; triclosan [PMID 30510588]; valproic acid [PMID 21427059, 23179753, 24935251, 29154799].
USP2 is in a complex with RORA.